# ATP2C1
Type: protein
Organism: Homo sapiens
Identifier: P98194
Protein name: Calcium-transporting ATPase type 2C member 1

Curated causal relations that act on it:
1. SP1 (Transcription factor Sp1) increases the expression of ATP2C1 by transcriptional regulation (indirect).
  Evidence (PMID 15955096; Homo sapiens, keratinocyte): when Sp1 or YY1 was overexpressed in keratinocytes, an obvious increase in ATP2C1 promoter activity was observed, which was in contrast with the case where a mutant promoter lacking the binding sites for Sp1 and YY1 was used as the reporter.
2. YY1 (Transcriptional repressor protein YY1) increases the expression of ATP2C1 by transcriptional regulation (indirect).
  Evidence (PMID 15955096; Homo sapiens): when Sp1 or YY1 was overexpressed in keratinocytes, an obvious increase in ATP2C1 promoter activity was observed, which was in contrast with the case where a mutant promoter lacking the binding sites for Sp1 and YY1 was used as the reporter.